MNXR136633: nicotinamide riboside kinase

Reaction: D-ribose (MNXM1108051) + nicotinamide (MNXM216) + ATP (MNXM3) = beta-nicotinamide D-ribonucleotide (MNXM355) + ADP (MNXM40333) + H2O (WATER)
Mass and charge balanced.
Compounds:
- D-ribose (MNXM1108051; chebi:47013), C5H10O5, charge 0, SMILES OC[C@H]1OC(O)[C@H](O)[C@@H]1O
- nicotinamide (MNXM216; chebi:17154), C6H6N2O, charge 0, SMILES NC(=O)C1=CC=CN=C1
- ATP (MNXM3; chebi:30616), C10H12N5O13P3, charge -4, SMILES NC1=NC=NC2=C1N=CN2[C@@H]1O[C@H](COP(=O)([O-])OP(=O)([O-])OP(=O)([O-])[O-])[C@@H](O)[C@H]1O
- beta-nicotinamide D-ribonucleotide (MNXM355; chebi:14649), C11H14N2O8P, charge -1, SMILES NC(=O)C1=C[N+]([C@@H]2O[C@H](COP(=O)([O-])[O-])[C@@H](O)[C@H]2O)=CC=C1
- ADP (MNXM40333; chebi:456216), C10H12N5O10P2, charge -3, SMILES NC1=NC=NC2=C1N=CN2[C@@H]1O[C@H](COP(=O)([O-])OP(=O)([O-])[O-])[C@@H](O)[C@H]1O
- H2O (WATER; mnx:WATER), H2O, charge 0, SMILES [H]O[H]

The same reaction in each source database:
- ModelSEED rxn11355 (nicotinamide riboside kinase; rll_612): ATP + D-Ribose + Nicotinamide = H2O + ADP + Nicotinamide ribonucleotide
